EC 1.1.1.37: (S)-malate dehydrogenase (NAD+, oxaloacetate-forming) (BRENDA) (part 11 of 11)
Reaction: (S)-malate + NAD+ = oxaloacetate + NADH + H+

Demarsy, E.; Albertini, D.; Maier, B.A.; Kessler, F.; Hoertensteiner, S.; Zeeman, S.C.; Koetting, O. Plastidial NAD-dependent malate dehydrogenase A moonlighting protein involved in early chloroplast development through its interaction with an FtsH12-FtsHi protease complex (2018), Plant Cell, 30, 1745-1769 .
Organisms: Arabidopsis thaliana
Natural substrates and products: (S)-malate + NAD+ <=> oxaloacetate + NADH + H+; oxaloacetate + NADH + H+ <=> (S)-malate + NAD+
Cofactors: NAD+; NADH
Metals and ions: Mg2+ (0.1 mM used in assay conditions)
Function: malfunction (Arabidopsis mutants lacking the enzyme are embryo-lethal, and constitutive silencing causes a pale, dwarfed phenotype); physiological function (the enzyme is essential for early etioplast and chloroplast development due to its moonlighting role in stabilizing FtsH12, distinct from its enzymatic function)
Localisation: plastid
Source tissue: seedling
Variants: R162Q (inactive); R162Q/R234Q (inactive); R234Q (inactive)
Subunits: x * 35000, SDS-PAGE
Cloning: expressed in Escherichia coli BL21(DE3) CodonPlus cells and in Nicotiana benthamiana leaves
Names used: L-malate-NAD-oxidoreductase; NAD-dependent MDH; pdNAD-MDH; plastidial NAD-dependent malate dehydrogenase

Chetri, P.B.; Shukla, R.; Tripathi, T. Identification and characterization of cytosolic malate dehydrogenase from the liver fluke Fasciola gigantica (2020), Sci. Rep., 10, 13372 .
Organisms: Fasciola gigantica
Natural substrates and products: (S)-malate + NAD+ <=> oxaloacetate + NADH + H+; oxaloacetate + NADH + H+ <=> (S)-malate + NAD+
Cofactors: NAD+; NADH
KM: 0.141 mM for NADH (at pH 8.0 and 25°C); 0.276 mM for oxaloacetate (at pH 8.0 and 25°C); 0.309 mM for NAD+ (at pH 8.0 and 25°C); 0.447 mM for (S)-malate (at pH 8.0 and 25°C)
Localisation: cytosol
Subunits: homodimer (2 * 36000, SDS-PAGE)
pH optimum: 10 (in the direction of reaction of malate to oxaloacetate. At a pH of less than 7.0 and more than 10.0, there is an almost complete loss of enzymatic activity)
Temperature optimum: 40 °C (above the temperature optimum at 40°C, the activity of the enzyme decreases drastically)
Cloning: expressed in Escherichia coli Codon(+) cells
Purification: Ni-NTA column chromatography
Names used: cytosolic malate dehydrogenase; MDH